Cardiac mitochondrion model: Cholesterol metabolism
Organism: Homo sapiens
2 reactions.
The model file names no subsystems; reactions are grouped by the subsystem or pathway that their identifiers have in BiGG, VMH, KEGG or MetaCyc, so a group may be only a fragment of its pathway.

1. Hydroxymethylglutaryl CoA synthase  mitochondrial, EC 2.3.3.10
   CoA + H+ + Hydroxymethylglutaryl CoA C27H39N7O20P3S ⇌ Acetoacetyl-CoA + Acetyl-CoA + H2O  (mitochondrion)

2. Hydroxymethylglutaryl-CoA lyase, EC 4.1.3.4
   Hydroxymethylglutaryl CoA C27H39N7O20P3S → Acetoacetate + Acetyl-CoA  (mitochondrion)